4-Quinolinecarboxylic acid
KEGG compound C06414
Also called: Quinoline-4-carboxylate; Quinoline-4-carboxylic acid; Cinchonic acid

Properties:
- Formula: C10H7NO2
- Exact mass: 173.0477
- Mol weight: 173.17

Reactions:
- 4-Quinolinecarboxylic acid + Acceptor + H2O <=> 2-Oxo-1,2-dihydroquinoline-4-carboxylate + Reduced acceptor (R05183, EC 1.3.99.19)

Cross-references:
- CAS: 486-74-8
- PubChem: 8649
- NIKKAJI: J6.015A
